Organism: Idiomarina baltica OS145
Source: RegPrecise 3
Regulator type: RNA regulatory element
Size: 4 genes in 1 operons
Method: comparative genomics reconstruction; positions are relative to the first gene's start codon

Regulated operons:
- omp_thi-ykoF-pnuT-PF01636. Element: CCCGAGTACCAAGGG... at -184 (score 72.3). Genes: omp_thi (OS145_08472): predicted thiamin-specific outer membrane transporter, TonB-dependent; ykoF (OS145_08467): Thiamin/hydroxymethyl pyrimidine-binding YkoF, putative; pnuT (OS145_08462): Predicted thiamin transporter PnuT; PF01636 (OS145_08457): Putative thiamine kinase, PnuT-associated, THI-regulated.

Regulon: TPP regulon
Regulator family: RF00059
Regulog: TPP - Alteromonadales
